APEX2 (Homo sapiens): relations recorded in Comparative Toxicogenomics Database
Gene-to-gene relations here were derived automatically, often by joining two papers through a shared chemical. They need not mean that one gene acts on the other.

APEX2 is affected by (-)-demecolcine [PMID 23649840]; Arsenic [PMID 33736254]; CGP 52608 [PMID 28238834]; Glyphosate [PMID 31295307]; Lactic Acid [PMID 30851411]; N(alpha)-methyl-L-tryptophan [PMID 31054353]; Vincristine [PMID 23649840]; benzo[a]pyrene [PMID 27901495]; benzo[a]pyrene diol epoxide I [PMID 19150397]; bisphenol A [PMID 25181051, 30816183, 32528016, 33670352]; cobalt dichloride [PMID 19320972]; copper(II) sulfate [PMID 19549813]; dicrotophos [PMID 28302478]; doxorubicin [PMID 29803840]; hexadecanoic acid [PMID 33736254]; methyl methanesulfonate [PMID 21527772, 26011545]; nickel atom [PMID 25583101]; paracetamol [PMID 22230336, 25704631]; phorbol 13-acetate 12-myristate [PMID 19031421]; tamoxifen [PMID 15590111]; temozolomide [PMID 31758290]; troglitazone [PMID 19140230]; tunicamycin [PMID 22378314].
APEX2 is in a complex with RORA.